Targets of SUM1
Saccharomyces cerevisiae S288C, Saccharomyces Genome Database

Regulator gene: YDR310C, Sum1p

Targets (127):
- YNCB0013W (tQ(UUG)B), tRNA-Gln: microarray RNA expression level
- LDS1 (YAL018C), Lds1p: microarray RNA expression level
- PMT2 (YAL023C), dolichyl-phosphate-mannose-protein mannosyltransferase PMT2: chromatin immunoprecipitation-chip
- YAT1 (YAR035W), carnitine O-acetyltransferase YAT1: microarray RNA expression level
- PHO11 (YAR071W), acid phosphatase PHO11: microarray RNA expression level
- BNA4 (YBL098W), kynurenine 3-monooxygenase: microarray RNA expression level
- RCR1 (YBR005W), Rcr1p: microarray RNA expression level
- KAP104 (YBR017C), Kap104p: chromatin immunoprecipitation-chip
- GIP1 (YBR045C), protein phosphatase regulator GIP1: microarray RNA expression level
- YSW1 (YBR148W), Ysw1p: chromatin immunoprecipitation-chip
- FZO1 (YBR179C), mitofusin: chromatin immunoprecipitation-chip
- DTR1 (YBR180W), Dtr1p: chromatin immunoprecipitation-chip; microarray RNA expression level
- SPO23 (YBR250W), Spo23p: microarray RNA expression level
- FRM2 (YCL026C-A), type II nitroreductase: microarray RNA expression level
- SPS22 (YCL048W), Sps22p: chromatin immunoprecipitation-chip; microarray RNA expression level
- KTA1 (YCL049C), K62 aerolysin-like protein KTA1: chromatin immunoprecipitation-chip
- HSP30 (YCR021C), Hsp30p: microarray RNA expression level
- YDL023C: microarray RNA expression level
- YET3 (YDL072C), Yet3p: microarray RNA expression level
- YDR042C, uncharacterized protein: chromatin immunoprecipitation-chip; microarray RNA expression level
- PHM6 (YDR281C), Phm6p: chromatin immunoprecipitation-chip; microarray RNA expression level
- SUM1 (YDR310C), Sum1p: chromatin immunoprecipitation-chip
- TFB1 (YDR311W), TFIIH/NER complex subunit TFB1: chromatin immunoprecipitation-chip
- MRPL35 (YDR322W), mitochondrial 54S ribosomal protein mL38 MRPL35: chromatin immunoprecipitation-chip
- MFA1 (YDR461W), mating pheromone a: microarray RNA expression level
- FIT1 (YDR534C), Fit1p: microarray RNA expression level
- LDM1 (YER085C), myosin adaptor LDM1: microarray RNA expression level
- MAM1 (YER106W), Mam1p: microarray RNA expression level
- AUA1 (YFL010W-A), Aua1p: chromatin immunoprecipitation-chip
- YFL012W, uncharacterized protein: microarray RNA expression level
- YFL040W, uncharacterized protein: chromatin immunoprecipitation-chip; microarray RNA expression level
- DCV1 (YFR012W), Dcv1p: microarray RNA expression level
- PES4 (YFR023W), Pes4p: chromatin immunoprecipitation-chip; microarray RNA expression level
- RRT5 (YFR032C), Rrt5p: chromatin immunoprecipitation-chip; microarray RNA expression level
- BIL2 (YGL015C), Bil2p: microarray RNA expression level
- SEC27 (YGL137W), coatomer subunit beta': chromatin immunoprecipitation-chip
- YGL138C, uncharacterized protein: chromatin immunoprecipitation-chip; microarray RNA expression level
- SUA5 (YGL169W), threonylcarbamoyladenylate synthase: chromatin immunoprecipitation-chip
- SPO74 (YGL170C), Spo74p: chromatin immunoprecipitation-chip
- YGL230C, uncharacterized protein: microarray RNA expression level
- FMP48 (YGR052W), protein kinase FMP48: microarray RNA expression level
- SPR3 (YGR059W), septin SPR3: chromatin immunoprecipitation-chip; microarray RNA expression level
- COQ6 (YGR255C), putative N,N-dimethylaniline monooxygenase COQ6: chromatin immunoprecipitation-chip
- GND2 (YGR256W), phosphogluconate dehydrogenase (decarboxylating) GND2: chromatin immunoprecipitation-chip
- RAD2 (YGR258C), ssDNA endodeoxyribonuclease RAD2: chromatin immunoprecipitation-chip
- YGR259C: microarray RNA expression level
- TNA1 (YGR260W), Tna1p: chromatin immunoprecipitation-chip; microarray RNA expression level
- AIM17 (YHL021C), Aim17p: microarray RNA expression level
- ANS1 (YHR126C), Ans1p: microarray RNA expression level
- SSP1 (YHR184W), Ssp1p: chromatin immunoprecipitation-chip; microarray RNA expression level
- PFS1 (YHR185C), Pfs1p: chromatin immunoprecipitation-chip; microarray RNA expression level
- PHO12 (YHR215W), acid phosphatase PHO12: microarray RNA expression level
- DAL1 (YIR027C), allantoinase: chromatin immunoprecipitation-chip; microarray RNA expression level
- DAL4 (YIR028W), allantoin permease: chromatin immunoprecipitation-chip
- LOH1 (YJL038C), Loh1p: microarray RNA expression level
- YJL043W, uncharacterized protein: chromatin immunoprecipitation-chip
- GYP6 (YJL044C), GTPase-activating protein GYP6: chromatin immunoprecipitation-chip
- BNA1 (YJR025C), 3-hydroxyanthranilate 3,4-dioxygenase: chromatin immunoprecipitation-chip; microarray RNA expression level
- YJR026W, gag protein: chromatin immunoprecipitation-chip
- YJR027W, gag-pol fusion protein: chromatin immunoprecipitation-chip
- MIR1 (YJR077C), Mir1p: chromatin immunoprecipitation-chip
- BNA2 (YJR078W), dioxygenase BNA2: chromatin immunoprecipitation-chip; microarray RNA expression level
- YJR079W, uncharacterized protein: microarray RNA expression level
- CWP1 (YKL096W), Cwp1p: microarray RNA expression level
- YKL177W: microarray RNA expression level
- DAL80 (YKR034W), Dal80p: microarray RNA expression level
- DID2 (YKR035W-A), Did2p: chromatin immunoprecipitation-chip
- SPO75 (YLL005C), Spo75p: microarray RNA expression level
- AFB1 (YLR040C), Afb1p: microarray RNA expression level
- YLR041W: microarray RNA expression level
- SRL2 (YLR082C), Srl2p: chromatin immunoprecipitation-chip
- YPS1 (YLR120C), aspartyl protease: microarray RNA expression level
- YLR162W, uncharacterized protein: microarray RNA expression level
- NCW2 (YLR194C), Ncw2p: microarray RNA expression level
- CRR1 (YLR213C), putative glycosylase: microarray RNA expression level
- BNA5 (YLR231C), kynureninase: microarray RNA expression level
- YLR232W: microarray RNA expression level
- EST1 (YLR233C), Est1p: microarray RNA expression level
- YLR257W, uncharacterized protein: microarray RNA expression level
- CDA1 (YLR307W), chitin deacetylase CDA1: microarray RNA expression level
- CDA2 (YLR308W), chitin deacetylase CDA2: microarray RNA expression level
- SPO77 (YLR341W), Spo77p: microarray RNA expression level
- GAS2 (YLR343W), 1,3-beta-glucanosyltransferase: microarray RNA expression level
- PRM6 (YML047C), pheromone-regulated K(+) transporter PRM6: microarray RNA expression level
- SMA2 (YML066C), Sma2p: microarray RNA expression level
- SNZ1 (YMR096W), pyridoxine biosynthesis protein SNZ1: microarray RNA expression level
- ADG3 (YMR244W), SUN family beta-glucan-binding protein ADG3: microarray RNA expression level
- SCS7 (YMR272C), fatty acid alpha-hydroxylase: chromatin immunoprecipitation-chip
- YMR272W-B, uncharacterized protein: chromatin immunoprecipitation-chip
- YMR316C-A, uncharacterized protein: microarray RNA expression level
- DIA1 (YMR316W), Dia1p: microarray RNA expression level
- POR1 (YNL055C), porin POR1: microarray RNA expression level
- SPS18 (YNL204C), Sps18p: microarray RNA expression level
- PRM1 (YNL279W), pheromone-regulated protein PRM1: microarray RNA expression level
- PFS2 (YNL317W), cleavage polyadenylation factor subunit PFS2: chromatin immunoprecipitation-chip
- HXT14 (YNL318C), Hxt14p: chromatin immunoprecipitation-chip; microarray RNA expression level
- YNL319W: microarray RNA expression level
- YNR064C, epoxide hydrolase: microarray RNA expression level
- YOL014W, uncharacterized protein: microarray RNA expression level
- CMK2 (YOL016C), calmodulin-dependent protein kinase CMK2: microarray RNA expression level
- YOL024W, uncharacterized protein: microarray RNA expression level
- LDS2 (YOL047C), Lds2p: microarray RNA expression level
- ARG1 (YOL058W), argininosuccinate synthase: microarray RNA expression level
- SPO21 (YOL091W), Spo21p: microarray RNA expression level
- TPT1 (YOL102C), tRNA 2'-phosphotransferase: chromatin immunoprecipitation-chip
- GAS4 (YOL132W), 1,3-beta-glucanosyltransferase: microarray RNA expression level
- TMC1 (YOR052C), Tmc1p: microarray RNA expression level
- NRT1 (YOR071C), nicotinamide riboside transporter: microarray RNA expression level
- SPR1 (YOR190W), glucan 1,3-beta-glucosidase: microarray RNA expression level
- SAS5 (YOR213C), Sas5p: chromatin immunoprecipitation-chip
- SPR2 (YOR214C), Spr2p: microarray RNA expression level
- RCN2 (YOR220W), Rcn2p: microarray RNA expression level
- SEC63 (YOR254C), protein-transporting protein SEC63: chromatin immunoprecipitation-chip
- OSW1 (YOR255W), Osw1p: chromatin immunoprecipitation-chip; microarray RNA expression level
- MBF1 (YOR298C-A), multiprotein-bridging factor 1: microarray RNA expression level
- UBC11 (YOR339C), putative E2 ubiquitin-protein ligase UBC11: microarray RNA expression level
- YOR364W: microarray RNA expression level
- YOR365C, putative flavin adenine dinucleotide transporter: chromatin immunoprecipitation-chip; microarray RNA expression level
- SCP1 (YOR367W), Scp1p: chromatin immunoprecipitation-chip
- YOR385W, uncharacterized protein: microarray RNA expression level
- CIP1 (YPL014W), Cip1p: microarray RNA expression level
- SMA1 (YPL027W), Sma1p: microarray RNA expression level
- SRL4 (YPL033C), Srl4p: microarray RNA expression level
- GCR1 (YPL075W), transcription regulator GCR1: chromatin immunoprecipitation-chip
- SPO19 (YPL130W), Spo19p: microarray RNA expression level
- SMK1 (YPR054W), mitogen-activated protein kinase SMK1: microarray RNA expression level
- YPR077C: microarray RNA expression level
